(6Z,9Z,12Z)-octadecatrienoyl-CoA + O2 = (2E,6Z,9Z,12Z)-octadecatetraenoyl-CoA + H2O2
Rhea reaction RHEA:84907

Left side:
- (6Z,9Z,12Z)-octadecatrienoyl-CoA [γ-linolenoyl-CoA(4−)]: CHEBI:57363; formula C39H60N7O17P3S, charge -4; SMILES CCCCC/C=C\C/C=C\C/C=C\CCCCC(=O)SCCNC(=O)CCNC(=O)[C@H](O)C(C)(C)COP(=O)([O-])OP(=O)([O-])OC[C@H]1O[C@@H](n2cnc3c(N)ncnc32)[C@H](O)[C@@H]1OP(=O)([O-])[O-]
- O2 [dioxygen]: CHEBI:15379; formula O2, charge 0; SMILES O=O
Right side:
- (2E,6Z,9Z,12Z)-octadecatetraenoyl-CoA [(2E,6Z,9Z,12Z)-octadecatetraenoyl-CoA(4−)]: CHEBI:233778; formula C39H58N7O17P3S, charge -4; SMILES CCCCC/C=C\C/C=C\C/C=C\CC/C=C/C(=O)SCCNC(=O)CCNC(=O)[C@H](O)C(C)(C)COP(=O)([O-])OP(=O)([O-])OC[C@H]1O[C@@H](n2cnc3c(N)ncnc32)[C@H](O)[C@@H]1OP(=O)([O-])[O-]
- H2O2 [hydrogen peroxide]: CHEBI:16240; formula H2O2, charge 0; SMILES OO
Reaction SMILES (left to right): CCCCC/C=C\C/C=C\C/C=C\CCCCC(=O)SCCNC(=O)CCNC(=O)[C@H](O)C(C)(C)COP(=O)([O-])OP(=O)([O-])OC[C@H]1O[C@@H](N2C=NC3=C2N=CN=C3N)[C@H](O)[C@@H]1OP(=O)([O-])[O-].O=O>>CCCCC/C=C\C/C=C\C/C=C\CC/C=C/C(=O)SCCNC(=O)CCNC(=O)[C@H](O)C(C)(C)COP(=O)([O-])OP(=O)([O-])OC[C@H]1O[C@@H](N2C=NC3=C2N=CN=C3N)[C@H](O)[C@@H]1OP(=O)([O-])[O-].[H]OO[H]
Status: preliminary, chemically balanced.
Comment: Inferred from experimental evidence in parent RHEA:78851.
Specific form of: a long-chain 2,3-saturated fatty acyl-CoA + O2 = a long-chain (2E)-enoyl-CoA + H2O2 (RHEA:78851)

Enzymes curated in Swiss-Prot (7 proteins, 7 organisms):
- Bos taurus (Bovine): ACOX1, Peroxisomal acyl-coenzyme A oxidase 1 (Q3SZP5; physiological direction left-to-right; by similarity)
- Cavia porcellus (Guinea pig): ACOX1, Peroxisomal acyl-coenzyme A oxidase 1 (Q9Z1N0; physiological direction left-to-right; by similarity)
- Homo sapiens (Human): ACOX1, Peroxisomal acyl-coenzyme A oxidase 1 (Q15067; physiological direction left-to-right; curator inference; PMID:17458872)
- Mus musculus (Mouse): Acox1, Peroxisomal acyl-coenzyme A oxidase 1 (Q9R0H0; physiological direction left-to-right; by similarity)
- Phascolarctos cinereus (Koala): ACOX1, Peroxisomal acyl-coenzyme A oxidase 1 (Q8HYL8; physiological direction left-to-right; by similarity)
- Pongo abelii (Sumatran orangutan) (Pongo pygmaeus abelii): ACOX1, Peroxisomal acyl-coenzyme A oxidase 1 (Q5RC19; physiological direction left-to-right; by similarity)
- Rattus norvegicus (Rat): Acox1, Peroxisomal acyl-coenzyme A oxidase 1 (P07872; physiological direction left-to-right; by similarity)

Literature: PMID:35951481
